MNXR158364: Phospholipase D

Reaction: Phosphatidate-Ld-Pe-Pool + ethanolamine = phosphatidylethanolamine + H(+) + H2O
Mass and charge balanced.
Compounds:
- Phosphatidate-Ld-Pe-Pool (MNXM1089004; biggM:HC02051), C5H7O8P*2, charge 0, SMILES [*]C(=O)OCC(COP(=O)(O)O)OC([*])=O
- ethanolamine (MNXM218; chebi:57603), C2H8NO, charge 1, SMILES [NH3+]CCO
- phosphatidylethanolamine (MNXM115; chebi:16038), C7H12NO8P*2, charge 0, SMILES [*]C(=O)OCC(COP(=O)(O)OCCN)OC([*])=O
- H(+) (MNXM1; mnx:PROTON), H, charge 1, SMILES [H+]
- H2O (WATER; mnx:WATER), H2O, charge 0, SMILES [H]O[H]

The same reaction in each source database:
- BiGG HMR_0642 (Phospholipase D): Ethanolamine + H+ + Phosphatidate-Ld-Pe-Pool = H2O H2O + Phosphatidylethanolamine (homo sapiens)
